Advances in the regulatory mechanisms of mTOR in necroptosis
Advances in the regulatory mechanisms of mTOR in necroptosis. Yawen Xie, et al. Front Immunol. 2023;14:1297408. PMC10757967, F1

mTORC pathways and activation mechanisms of mTORC1. The components of mTORC1 are slightly different from those of mTORC2. RAPTOR and PRAS40 are unique to mTORC1, whereas mTORC2 contains mSIN1, PROTOR, and RICTOR. Several external stimuli, such as immune signals and growth factors, activate PI3K, which catalyzes the transversion of PIP2 to PIP3. The latter can induce the activation of PDK and AKT by phosphorylation. PIP3 can also activate mTORC2. AKT is a potent stimulator of mTORC1 activity by inhibiting TSC, a GTPase-activating protein. mTORC1 is recruited to the lysosome and activated by RHEB with GTP binding, whereas TSC facilitates the transition from GTP to GDP and suppresses RHEB-mediated mTORC1 activation. In addition to the PI3K/AKT/mTORC1 pathway, growth factors can activate the Ras/Erk/RSK1 pathway to ameliorate the negative effect of TSC on mTORC1 activity. Cellular energetic status is another determiner of mTORC1 activity. AMPK can detect the increasing ratio of AMP to ATP caused by glucose deprivation and inhibit mTORC1 directly and indirectly by phosphorylating RAPTOR and activating TSC, respectively. However, AMPK serves as an activator of mTORC2. In addition to RHEB, mTORC1 is recruited and activated by the Ragulator-Rag complex induced by amino acids. Rag A/B and Rag C/D bound to GTP and GDP, respectively, facilitate the translocation of mTORC1 to the lysosome and activate it with the assistance of Ragulator. CASTOR1 and Sestrin2 sense the alterations in the content of Leucine (Leu) and Arginine (Arg) and mediate the mTORC1-activating signals by suppressing GATOR2, which mitigates the negative effect of GATOR1 on Rag heterodimer. Changes in Arg in the lumen of lysosomes are sensed by v-ATPase, which activates mTORC1 through the Ragulator-Rag pathway. Glutamine (Gln) is converted to α-KG during glutaminolysis, which generates ATP to inhibit AMPK and activate mTORC1. α-KG regulates the nucleotide-binding state of Rag B via PHDs, and Gln enhances the translocation of mTORC1 to the lysosome via Arf1. PI3K, phosphoinositide 3 kinase; RTK, receptor tyrosine kinase; PIP3, phosphatidylinositol 3,4,5 trisphosphate; PDK, phosphoinositide-dependent kinase 1; mTOR, mammalian target of rapamycin; RAPTOR, regulatory-associated proteins of mTOR; PRAS40, 40-kDa pro-rich Akt-substrate; RICTOR, Rapamycin-insensitive companion of mTOR; mSIN1, mammalian stressed-activated map-kinase interacting protein1; PROTOR, protein observed with RICTOR; AMPK, adenosine 5′-monophosphate-activated protein kinase; TSC, tuberous sclerosis complex1; RHEB, Ras homolog enriched in brain; α-KG, α-ketoglutarate; PHD, prolyl hydroxylases; Arf1, ADP-ribosylation factor-1; Leu, leucine; Arg, arginine; Gln, glutamine.

Possible Homo sapiens genes, matched automatically to the figure's text: DEPTOR, TTI1, CASTOR2, ARF1, RHEB
